Organism: Homo sapiens

Complexes listed under this subunit:
1. [this subunit] x2 [PDB; PDB:1pew, PDB:1cd0, PDB:2cd0]

Subunit: IGLV6-57